Crosstalk among autophagy, apoptosis, and pyroptosis in cardiovascular disease
The crosstalk among autophagy, apoptosis, and pyroptosis in cardiovascular disease. Lin Cong, et al. Front Cardiovasc Med. 2022;9:997469. PMC9650365, F2

The crosstalk between autophagy and pyroptosis. (1) SIRT3 induces the increase of mitophagy, inhibits the generation of reactive oxygen species (ROS) in mitochondria, and prevents the activation of inflammasome NLRP3. In addition, the expression changes of NLRP3 can reversely regulate mitochondrial damage and ROS generation; (2) Autophagy promotes the increase of CTSB, accelerates the activation of the NLRP3 inflammasome, and induces the occurrence of pyroptosis; (3) Parkin promotes the occurrence of mitophagy, and it also increases the expression of A20, which inhibits the nuclear entry and activation of NF-κB, and reduces the activity of the NLRP3 inflammasome. In addition, NF-κB can also promote the activation of Caspase-1 through the p62 and Nrf2/ARE axis and accelerate the occurrence of pyroptosis. (4) Phosphorylation of the autophagy-related protein AMPK leads to the degeneration of TXNIP and promotes the activation of the NLRP3 inflammasome. Furthermore, the AMPK/mTOR pathway promotes the expression of SIRT1, downregulates reactive oxygen species, and prevents the activation of the NLRP3 Inflammasome. ↑ induce; ⟂ inhibit.

Possible Homo sapiens genes, matched automatically to the figure's text: SIRT3, LAMP2, SIRT1, MTOR, CTSB, NLRP3, TXNIP, GSDMD
